Syn1: innate immunity interactions
Curated in InnateDB. Organism: Mus musculus.

- Met interacts with Syn1 (physical association). anti bait coimmunoprecipitation, neocortex, PMID 27595133